MLIP-IT1 (Homo sapiens): relations recorded in Comparative Toxicogenomics Database

MLIP-IT1 is affected by propofol [PMID 35238236].